A tailoring enzyme of natural product biosynthesis.

Organism: Aspergillus nanangensis
Catalyzes reverse prenylation of nanangelenin B to produce nanangelenin C.

Reaction 1: prenylation. Reverse prenylation of nanangelenin B to produce nanangelenin C.
  Nc1ccccc1C(=O)N[C@H]1CC(=O)c2ccccc2NC1=O => C=CC(C)(C)Nc1ccccc1C(=O)N[C@H]1CC(=O)c2ccccc2NC1=O (Reverse prenylation of nanangelenin B to produce nanangelenin C.) [intermediate]
  reaction SMARTS: [#6:1]12:[#6:23]:[#6:22]:[#6:21]:[#6:20]:[#6:19]:1-[#6:17](=[#8:18])-[#6:16]-[#6@:5](-[#7:6]-[#6:7](-[#6:9]1:[#6:14](-[#7:15]):[#6:13]:[#6:12]:[#6:11]:[#6:10]:1)=[#8:8])-[#6:3](=[#8:4])-[#7:2]-2>>[#6:1]12:[#6:23]:[#6:22]:[#6:21]:[#6:20]:[#6:19]:1-[#6:17](=[#8:18])-[#6:16]-[#6@:5](-[#7:6]-[#6:7](-[#6:9]1:[#6:14](-[#7:15]-[#6](-[#6])(-[#6]=[#6])-[#6]):[#6:13]:[#6:12]:[#6:11]:[#6:10]:1)=[#8:8])-[#6:3](=[#8:4])-[#7:2]-2
  evidence: Heterologous expression; doi:10.1021/jacs.0c01605

References: doi:10.1021/jacs.0c01605

The enzyme is NanD, Prenyltransferase (MITE MITE0000443; uniprot A0A6G9KJL7, genpept QIQ51364.1).